Reaction: S-adenosyl-L-homocysteine + H(+) + dihydrosterculate = S-adenosyl-L-methionine + (9Z)-octadecenoate
Mass and charge balanced.

The same reaction in each source database:
- ModelSEED: S-Adenosyl-L-methionine + Oleate = S-Adenosyl-homocysteine + H+ + dihydrosterculate

Names: RXN-7421.c; RXN-7421.v; RXN-7421.d; RXN-7421.n; cyclopropane-fatty-acyl-phospholipid synthase
EC numbers: 2.1.1.79 (cyclopropane-fatty-acyl-phospholipid synthase)
Source identifiers: ModelSEED rxn24288, ModelSEED rxn24289, ModelSEED rxn38414, ModelSEED rxn38415
MetaNetX MNXR176953
